Pathway figure: Downstream signaling network of the CD40–CD154 axis in transplantation immunity
Paper: The CD40-CD154 axis in transplantation: from immunobiology to therapeutic targeting. Kunxiong Wang, et al. Front Immunol. 2026 May 28;17(NA). PMC13253468, F2
Possible Homo sapiens genes, matched automatically to the figure's text: CD40, TRAF6, TAB2, TAB3, TAB1, APC, TRAF2, TRAF3, RELB, CD80, CD83, ICAM1, CD86, VCAM1, FOXP3

Caption: Downstream signaling network of the CD40–CD154 axis in transplantation immunity. Engagement of CD154 on activated CD4+ T cells with CD40 on antigen-presenting cells initiates a multilayered signaling network that amplifies immune responses. The classical CD40 pathway proceeds through TRAF6-dependent K63 polyubiquitination, TAK1–TAB complex activation, IKK-mediated IκBα degradation, and nuclear translocation of canonical NF-κB (p50/p65), resulting in the induction of inflammatory cytokines and co-stimulatory molecules. In parallel, TAK1 activates the p38 and JNK/AP-1 MAPK branches, further promoting inflammatory gene expression and APC activation, while TRAF2/TRAF3/cIAP remodeling stabilizes NIK to engage non-canonical NF-κB signaling via RelB/p52. On the T-cell side, CD154 clustering within lipid rafts mediates reverse signaling through PI3K–Akt and p38, enhancing IL-2 production, proliferation, and priming. In addition, the newly recognized CD154:CD11b axis in myeloid dendritic cells drives IL-1β release and suppresses Foxp3+ induced regulatory T-cell differentiation. Collectively, these interconnected pathways position CD40–CD154 signaling as a central hub linking APC licensing, effector T-cell activation, impaired regulation, and chronic alloimmune injury in transplantation
